Reaction: Felbamate + NADPH + H+ + Oxygen <=> 2-Hydroxyfelbamate + NADP+ + H2O
KEGG reaction R08304

[Equation]
Felbamate + NADPH + H+ + Oxygen <=> 2-Hydroxyfelbamate + NADP+ + H2O

[Compounds]
  H2O (C00001, H2O)
  NADPH (C00005, C21H30N7O17P3)
  NADP+ (C00006, C21H29N7O17P3)
  Oxygen (C00007, O2)
  H+ (C00080, H)
  Felbamate (C07501, C11H14N2O4)
  2-Hydroxyfelbamate (C16582, C11H14N2O5)

[Substrate-product pairs]
  NADPH / NADP+ (RC00001)
  Felbamate / 2-Hydroxyfelbamate (RC02238)

[Pathways]
  Drug metabolism - cytochrome P450 (map00982)

[Enzymes]
  (EC 1.14.14.-)

[Orthologs]
  cytochrome P450 family 2 subfamily E1 (CYP2E1, K07415): human CYP2E1
  cytochrome P450 family 3 subfamily A4 (CYP3A4, K17689): human CYP3A4

[Comment]
  CYP3A4, CYP2E1
